MNXR205727: reaction in the MetaNetX namespace

Reaction: 5-Phosphopolynucleotide + H2O = Polynucleotide + 2 H(+) + phosphate
Mass and charge balanced.
Compounds:
- 5-Phosphopolynucleotide (MNXM1563748; vmhM:M01129), C15H26O19P3*3, charge 0, SMILES [*][C@@H]1O[C@H](COP(=O)(O)O[C@H]2[C@@H](O)[C@H]([*])O[C@@H]2COP(=O)(O)O[C@H]2[C@@H](O)[C@H]([*])O[C@@H]2COP(=O)(O)O)[C@@H](O)[C@H]1O
- H2O (WATER; mnx:WATER), H2O, charge 0, SMILES [H]O[H]
- Polynucleotide (MNXM1563833; vmhM:M02755), C15H25O16P2*3, charge 0, SMILES [*][C@@H]1O[C@H](COP(=O)(O)O[C@H]2[C@@H](O)[C@H]([*])O[C@@H]2COP(=O)(O)O[C@H]2[C@@H](O)[C@H]([*])O[C@@H]2CO)[C@@H](O)[C@H]1O
- H(+) (MNXM1; mnx:PROTON), H, charge 1, SMILES [H+]
- phosphate (MNXM9; chebi:43474), HO4P, charge -2, SMILES [H]OP(=O)([O-])[O-]

The same reaction in each source database:
- VMH HMR_9507: Water + 5-Phosphopolynucleotide => hydrogenphosphate + Polynucleotide
